MNXR157951: Lumped glycosyltransferase reactions group O:57: rhamnosyltransferase, glucosyltransferase, acetyl-glucosaminyltransferase

Reaction: N-acetyl-alpha-D-galactosaminyl-diphospho-ditrans,octacis-undecaprenol (MNXM1094356) + UDP-N-acetyl-alpha-D-glucosamine (MNXM1104529) + 2 dTDP-beta-L-rhamnose (MNXM1106112) + UDP-alpha-D-glucose (MNXM1364019) = Periplasmic O antigen group O:57 repeat unit on undecaprenyl diphosphate carrier (MNXM1094362) + 2 UDP (MNXM1102128) + 2 dTDP (MNXM152)
Not balanced or not checked.
Compounds:
- N-acetyl-alpha-D-galactosaminyl-diphospho-ditrans,octacis-undecaprenol (MNXM1094356; biggM:udcdpgalnac)
- UDP-N-acetyl-alpha-D-glucosamine (MNXM1104529; chebi:57705), C17H25N3O17P2, charge -2, SMILES CC(=O)N[C@H]1[C@@H](OP(=O)([O-])OP(=O)([O-])OC[C@H]2O[C@@H](N3C=CC(=O)NC3=O)[C@H](O)[C@@H]2O)O[C@H](CO)[C@@H](O)[C@@H]1O
- dTDP-beta-L-rhamnose (MNXM1106112; chebi:57510), C16H24N2O15P2, charge -2, SMILES CC1=CN([C@H]2C[C@H](O)[C@@H](COP(=O)([O-])OP(=O)([O-])O[C@H]3O[C@@H](C)[C@H](O)[C@@H](O)[C@H]3O)O2)C(=O)NC1=O
- UDP-alpha-D-glucose (MNXM1364019; chebi:58885), C15H22N2O17P2, charge -2, SMILES O=C1C=CN([C@@H]2O[C@H](COP(=O)([O-])OP(=O)([O-])O[C@H]3O[C@H](CO)[C@@H](O)[C@H](O)[C@H]3O)[C@@H](O)[C@H]2O)C(=O)N1
- Periplasmic O antigen group O:57 repeat unit on undecaprenyl diphosphate carrier (MNXM1094362; biggM:udcdpgalnac_a1_3_glc_a1_4_rmn_a1_2_rmn_b1_2_glcnac)
- UDP (MNXM1102128; chebi:58223), C9H11N2O12P2, charge -3, SMILES O=C1C=CN([C@@H]2O[C@H](COP(=O)([O-])OP(=O)([O-])[O-])[C@@H](O)[C@H]2O)C(=O)N1
- dTDP (MNXM152; chebi:58369), C10H13N2O11P2, charge -3, SMILES CC1=CN([C@H]2C[C@H](O)[C@@H](COP(=O)([O-])OP(=O)([O-])[O-])O2)C(=O)NC1=O

The same reaction in each source database:
- BiGG GTLOA57 (Lumped glycosyltransferase reactions group O:57: rhamnosyltransferase, glucosyltransferase, acetyl-glucosaminyltransferase): 2 DTDP C10H13N2O11P2 + 2 UDP C9H11N2O12P2 + Periplasmic O antigen group O:57 repeat unit on undecaprenyl diphosphate carrier = 2 DTDP-L-rhamnose + UDP-N-acetyl-D-glucosamine + UDPglucose + N-acetyl-alpha-D-galactosaminyl-diphospho-ditrans,octacis-undecaprenol
